Possible Homo sapiens genes, matched automatically to the figure's text: ZUP1, NFKB1, IRF3, IFNB1, IFN1@, IFNA1, IFNA2, IFNA17, IFNA4, IFNA5, IFNA6, IFNA7, IFNA8, IFNA10, IFNA13, IFNA14, IFNA16, IFNA21, IFNK, IFNW1, JAK1, JAK2, JAK3, TYK2, IFNAR1, IFNAR2, SOAT1, STAT1, STAT2, STAT3, STAT4, STAT6, STAT5A, STAT5B

Caption: Innate immune response to viral infection; effect of SARS-CoV and SARS-COV-2 PLpro on NF-KB and IRF3 signaling. Viruses activate pattern recognition receptors (PRRs) which lead to phosphorylation and dimerization of IRF3, causing its nuclear translocation and transcriptional activation of type-I interferon. Type I interferon can activate JAK-STAT1 signaling leading to synthesis of interferon stimulated genes (ISGs).NF-KB pathway is also activated in viral infection which leads to a pro-inflammatory response. SARS-CoV PLpro is a strong deubiquitinase; it inhibits NF-KB signaling by preventing proteasomal degradation of IKB.SARS-CoV-2 PLpro is a strong deISGylase, modulates IRF3 activity by deISGylation.
Paper: Proteases of SARS Coronaviruses. Rukmini Mukherjee, et al. Encyclopedia of Cell Biology. 2023 :930-941. PMC9308495, F4
Pathway figure: Proteases of SARS Coronaviruses
